Relations of Homo sapiens DCP1A in Comparative Toxicogenomics Database, through Pathway Commons
Pathway Commons computed the links between genes from records about chemicals. Many just mean that two genes share a chemical or a treatment in the cited papers.

DCP1A has its expression controlled by INS [PMID 28628672].
DCP1A has its state changed by OGA.
DCP1A is affected by 2-methylcholine [PMID 21179406]; 3-isobutyl-1-methyl-7H-xanthine [PMID 28628672]; FR900359 [PMID 37730182]; N(alpha)-methyl-L-tryptophan [PMID 31054353]; antimony(0) [PMID 17547211]; arsenite(3-) [PMID 23341463]; bisphenol F [PMID 28628672]; cadmium atom [PMID 35301059]; caffeine [PMID 35688186]; cisplatin [PMID 27392435]; cobalt dichloride [PMID 19320972]; copper(II) sulfate [PMID 19549813]; coumarin [PMID 35688186]; dexamethasone [PMID 28628672]; dipotassium bis[mu-tartrato(4-)]diantimonate(2-) trihydrate [PMID 17547211]; doxorubicin [PMID 29803840]; enzyme inhibitor [PMID 23301498]; formaldehyde [PMID 20655997]; glycidyl methacrylate [PMID 36641056]; hydralazine [PMID 17183730]; indometacin [PMID 28628672]; phenol [PMID 17547211]; quercetin [PMID 35688186]; silicon dioxide [PMID 25351596]; sodium arsenate [PMID 19084008].
DCP1A is affected by temozolomide [PMID 31758290]; valproic acid [PMID 17183730, 23179753, 25979313, 28001369].